Dnah12 (MGI:MGI:107720)
GO-CAM causal activity model. Organism: Mus musculus.

Other statements:
- Dnah12 (part of inner dynein arm) [PMID 9373155]